RHEA:85503: methyl nicotinate + H2O = nicotinate + methanol + H(+)

Left side:
- methyl nicotinate: CHEBI:134761; formula C7H7NO2, charge 0; SMILES COC(=O)c1cccnc1
- H2O [water]: CHEBI:15377; formula H2O, charge 0; SMILES O
Right side:
- nicotinate: CHEBI:32544; formula C6H4NO2, charge -1; SMILES O=C([O-])c1cccnc1
- methanol: CHEBI:17790; formula CH4O, charge 0; SMILES CO
- H(+) [hydron]: CHEBI:15378; formula H, charge 1; SMILES [H+]
Reaction SMILES (left to right): COC(=O)C1=CC=CN=C1.[H]O[H]>>O=C([O-])C1=CC=CN=C1.CO.[H+]
Status: approved, chemically balanced.

Enzymes curated in Swiss-Prot (1 proteins, 1 organisms):
- Arabidopsis thaliana (Mouse-ear cress): MES2, Methylesterase 2 (O80476; physiological direction left-to-right; experimental; PMID:30055263)

Literature: PMID:30055263
